HSPA12B (Homo sapiens): relations recorded in Comparative Toxicogenomics Database
Pathway Commons computed the links between genes from records about chemicals. Many just mean that two genes share a chemical or a treatment in the cited papers.

HSPA12B has its expression controlled by NOG [PMID 27188386].
HSPA12B is affected by 2,2',4,4'-Tetrabromodiphenyl ether [PMID 31675489]; 2,4,6-tribromophenol [PMID 31675489]; 2,4-dibromophenyl 2,4,6-tribromophenyl ether [PMID 31675489]; 3,3',5,5'-tetrabromobisphenol A [PMID 31675489]; N(alpha)-methyl-L-tryptophan [PMID 31054353]; aristolochic acid A [PMID 33212167]; benzo[a]pyrene [PMID 27901495]; dorsomorphin [PMID 27188386]; entinostat [PMID 26272509, 27188386]; ethylparaben [PMID 37690743]; paracetamol [PMID 22230336, 33387578]; rotenone [PMID 29955902]; silicon dioxide [PMID 25895662]; silver(1+) nitrate [PMID 22831968]; urethane [PMID 28818685]; valproic acid [PMID 28001369].